Organism: Homo sapiens
Source: CPAD, pathway category

Members (195):
- ACKR3, AIM2, ANXA2, APBB1, ARF1, ARHGEF39, ARMCX3, AURKA, AXL, BAP1, BAX, BCAR1, BCL2, BDNF, BLID, BMI1, BMP2, BRD4, BSG, BTG2, CADM1, CASC2, CASS4, CAV1, CCL19, CCL5, CCR7, CD274, CD38, CDKN1B, CDX2, CEACAM6, CISD2, CLCN3, CNOT9, COL11A1, CXCL10, CXCL8, CXCR3, CXCR4, CXCR6, CYFIP2, DIXDC1, EFEMP1, EGFR, EIF3D, EMP3, EPHA4, ERBB2, ERBB3
- F2RL1, FAM168A, FAM9C, FASN, FGF2, FGF7, FHIT, FOSL1, FOXO1, GAB1, GAB2, GABARAPL1, GAS6, GDF2, GPER1, GPSM2, GSTA4, HSP90B1, HSPA5, HSPB8, ID1, IFNB1, IGF1, IGFBP3, IL32, IL6, IL7, ILK, ING5, INPP4B, IRX2, ITGB1, IVNS1ABP, JARID2, KIF2A, KITLG, KLB, LASP1, LEP, LGR4, LMNA, LRRC3B, LZTS1, MACC1, MCAM, MIF, MT1G, MTDH, NFKB1, NOS1AP
- NOTCH1, NOTCH3, NOX1, NR3C1, NTN1, P2RX7, PARK7, PAWR, PBXIP1, PCDH10, PDCD4, PER2, PIK3C2B, PIK3R1, PLA2G1B, PLA2G4C, PLK1, POSTN, POU5F1, PREX2, PRKD2, PRNP, PROM1, PTEN, PTGS2, PTK2, PTK2B, PTP4A1, PTP4A3, RAB10, RAB14, RAB31, RACK1, RAPGEF3, RASGRP3, RBP2, RECQL4, REG4, RPS6KA2, RPS6KA6, RRM2B, S100A4, SALL4, SASH1, SCAND3, SCGB3A1, SEMA3B, SHH, SIRT3, SIX4
- SLC25A5, SLC3A2, SLIT2, SMAD4, SNAI1, SOX2, SP1, SPHK1, SPOCK1, SPP1, SQSTM1, SRPK1, SUSD6, TACSTD2, TGFA, TGFB1, THUMPD1, TNFAIP8L2, TNFRSF1B, TNFSF11, TNFSF13, TP53BP1, TP53I3, TPD52, TPX2, TRAF4, TREM2, TRIM14, TRIM24, TRIM59, TRPM8, TWIST2, UBD, UBE2T, UCHL1, USP22, USP39, VEGFA, WDFY2, WDR26, XIAP, YBX1, YES1, ZBTB7A, ZNF143

Category: PI3K-Akt signaling pathway